# PIAS1 (protein inhibitor of activated STAT 1)

Organism: Homo sapiens
Source: CollecTRI
Content: signed transcription factor to target gene interactions collected from curated and text-mined resources

Activated targets (2):
- FABP2 (fatty acid binding protein 2): TRRUST; PMID 22539995
- SI (sucrase-isomaltase): TRRUST; PMID 22539995

Repressed targets (2):
- MUC1 (mucin 1, cell surface associated): TRRUST; PMID 17717071
- PRMT1 (protein arginine methyltransferase 1): TRRUST; PMID 19136629

Targets with no sign in the literature, counted as activated by default (2):
- CYP17A1 (cytochrome P450 family 17 subfamily A member 1): TRRUST; PMID 21467194
- STAT1 (signal transducer and activator of transcription 1): TRRUST; PMID 17940994, 19136629
